Regulator: UPF1 (UPF1 RNA helicase and ATPase)
Species: Homo sapiens
Database: CollecTRI2
Regulator class: other regulator or complex
Content: signed links from curated resources and from text mining of abstracts (ExTRI2); counts in brackets are statements of an increase or a decrease

Targets with no sign in the literature, given a positive sign by the database's default rules (2):
- NCBP1 (nuclear cap binding protein subunit 1): TRRUST; PMID 20691628
- SLBP (stem-loop histone mRNA binding protein): TRRUST; PMID 25016523
